Sunphenon
Mus musculus, Comparative Toxicogenomics Database, MeSH C074269

Sunphenon results in increased expression of mRNA:
- Ccl2, Ccl3 (PMID 24378064)

Interactions in context:
- [3,4,5,3',4'-pentachlorobiphenyl co-treated with Sunphenon] results in increased expression of AHR mRNA (PMID 24378064)
- [3,4,5,3',4'-pentachlorobiphenyl co-treated with Sunphenon] affects the expression of CAT mRNA (PMID 24378064)
- Sunphenon inhibits the reaction [3,4,5,3',4'-pentachlorobiphenyl results in increased expression of CCL2 mRNA] (PMID 24378064)
- Sunphenon inhibits the reaction [3,4,5,3',4'-pentachlorobiphenyl results in increased expression of CCL3 mRNA] (PMID 24378064)
- Sunphenon promotes the reaction [3,4,5,3',4'-pentachlorobiphenyl results in increased expression of CYP1B1 mRNA] (PMID 24378064)
- [3,4,5,3',4'-pentachlorobiphenyl co-treated with Sunphenon] affects the expression of GLRX2 mRNA (PMID 24378064)
- [3,4,5,3',4'-pentachlorobiphenyl co-treated with Sunphenon] affects the expression of GPX3 mRNA (PMID 24378064)
- [3,4,5,3',4'-pentachlorobiphenyl co-treated with Sunphenon] affects the expression of GSR mRNA (PMID 24378064)
- [3,4,5,3',4'-pentachlorobiphenyl co-treated with Sunphenon] results in increased expression of GSR protein (PMID 24378064)
- [3,4,5,3',4'-pentachlorobiphenyl co-treated with Sunphenon] affects the expression of GSTA1 mRNA (PMID 24378064)
- [3,4,5,3',4'-pentachlorobiphenyl co-treated with Sunphenon] affects the expression of GSTA4 mRNA (PMID 24378064)
- [3,4,5,3',4'-pentachlorobiphenyl co-treated with Sunphenon] affects the expression of GSTM1 mRNA (PMID 24378064)
- [3,4,5,3',4'-pentachlorobiphenyl co-treated with Sunphenon] affects the expression of GSTM2 mRNA (PMID 24378064)
- Sunphenon promotes the reaction [3,4,5,3',4'-pentachlorobiphenyl results in increased expression of GSTM3 mRNA] (PMID 24378064)
- Sunphenon promotes the reaction [3,4,5,3',4'-pentachlorobiphenyl results in increased expression of NQO1 mRNA] (PMID 24378064)
- Sunphenon promotes the reaction [3,4,5,3',4'-pentachlorobiphenyl results in increased expression of NQO1 protein] (PMID 24378064)
- Sunphenon inhibits the reaction [3,4,5,3',4'-pentachlorobiphenyl results in decreased expression of SOD1 mRNA] (PMID 24378064)
- [3,4,5,3',4'-pentachlorobiphenyl co-treated with Sunphenon] results in increased expression of TXN2 mRNA (PMID 24378064)
- [3,4,5,3',4'-pentachlorobiphenyl co-treated with Sunphenon] affects the expression of TXNRD1 mRNA (PMID 24378064)

Effects on cell and tissue processes:
- [3,4,5,3',4'-pentachlorobiphenyl co-treated with Sunphenon] results in decreased detection of oxidative stress, in Plasma (PMID 24378064)
